FPR2
Organism: Homo sapiens
Identifier: P25090
Protein name: N-formyl peptide receptor 2

Regulation collected from pathway and interaction resources:
1. ANXA1 (Annexin A1) activates FPR2 [CellChatDB, CellPhoneDB, CellTalkDB, Fantom5, Guide2Pharma, ICELLNET, Ramilowski2015, SIGNOR, SPIKE, STRING, connectomeDB2020, iTALK, scConnect; PMID 10882119, 12368905, 12560218, 15187149, 16278303, 23230437, 22610094, 21042851]
2. APP (Amyloid-beta precursor protein) activates FPR2 [CellPhoneDB, CellTalkDB, Fantom5, Guide2Pharma, HINT, ICELLNET, Ramilowski2015, STRING, connectomeDB2020, iTALK, scConnect; PMID 11316806, 11160457, 35365641, 11]
3. SAA1 (Serum amyloid A-1 protein) activates FPR2 [CellChatDB, CellPhoneDB, CellTalkDB, Fantom5, Guide2Pharma, ICELLNET, Ramilowski2015, Wang, connectomeDB2020, iTALK, scConnect; PMID 9892621, 22610094, 26130702]
4. CCL23 (C-C motif chemokine 23) acts on FPR2 [CellPhoneDB, Cellinker, ICELLNET; PMID 29637711, 22633458]
5. MT-RNR2 (Humanin) activates FPR2 [CellChatDB, CellPhoneDB, Guide2Pharma, HINT, scConnect; PMID 15465011, 35365641]
6. ALOX12 complex acts on FPR2 [CellChatDB, CellPhoneDB; PMID 33082511]
7. ALOX5+ALOX5AP+LTC4S complex acts on FPR2 [CellChatDB; PMID 33082511]
8. APP+BACE1+PSEN1 complex acts on FPR2 [Baccin2019; PMID 12270697]
9. CAMP (Cathelicidin antimicrobial peptide) activates FPR2 [CellTalkDB, Fantom5, Guide2Pharma, HPMR, HPRD, Ramilowski2015, SIGNOR, Wang, connectomeDB2020, iTALK, scConnect; PMID 11015447]
10. FAM3D (Protein FAM3D) acts on FPR2 [connectomeDB2020; PMID 29853563]
11. Signalling regulators without a cited paper, each acts on FPR2: TAFA5 [CellPhoneDB]
12. AR (Androgen receptor) regulates transcription of FPR2 [HTRIdb; PMID 20610535]
13. 16126783 acts on FPR2 [Guide2Pharma; PMID 22449948]
14. 457933 activates FPR2 [SIGNOR; PMID 31160049]
15. 5280914 acts on FPR2 [Guide2Pharma; PMID 20080636]
16. 73755062 acts on FPR2 [Guide2Pharma; PMID 20080636]

Intercellular roles and location: adhesion, cell adhesion, cell surface, cell surface ligand, extracellular, intracellular, plasma membrane, plasma membrane transmembrane, receptor, transmembrane